# Tyrosine metabolism
Organism: Homo sapiens
Source: KEGG-PC, pathway

Members (24):
1. ALDH3A1, AOC3, AOX1, COMT, DBH, DCT, DDC, FAH, GOT1, GOT2, GSTZ1, HGD, HPD, IL4I1, METTL6, MIF, PNMT, Q53YE7, Q6IRT1, TAT, TH, TPO, TYR, TYRP1